MNXR157934: Lumped glycosyltransferase reactions group O:35: galactosyltransferase, glucosyltransferase, colitosyltransferase

Reaction: 2 GDP-beta-L-colitose + UDP-alpha-D-galactose + Undecaprenyl diphospho N-acetyl-glucosamine + UDP-alpha-D-glucose = Periplasmic O antigen group O:35 repeat unit on undecaprenyl diphosphate carrier + 2 UDP + 2 GDP
Not balanced or not checked.

The same reaction in each source database:
- BiGG GTLOA35 (Lumped glycosyltransferase reactions group O:35: galactosyltransferase, glucosyltransferase, colitosyltransferase): 2 GDP C10H12N5O11P2 + 2 UDP C9H11N2O12P2 + Periplasmic O antigen group O:35 repeat unit on undecaprenyl diphosphate carrier = UDPglucose + UDPgalactose + Undecaprenyl diphospho N-acetyl-glucosamine + 2 GDP-beta-L-colitose
